# ZNF550
Organism: Homo sapiens
Identifier: Q7Z398
Protein name: Zinc finger protein 550

Regulation collected from pathway and interaction resources:
1. Transcription factors without a cited paper, each regulates transcription of ZNF550: STAT1 [JASPAR, KEGG, PAZAR, DoRothEA confidence A]

Intercellular roles and location: intracellular